BTK mutation
KEGG variant 695v1, Homo sapiens
Type: Loss of function
Gene: BTK  Bruton tyrosine kinase

[Variations]
mutations; OmimVar: 300300

[Networks]
TCR/BCR signaling (nt06537)

[Diseases]
Agammaglobulinemias (H00085)
Growth hormone deficiency (H00254)

[References]
Cardenas-Morales M and Hernandez-Trujillo VP. Agammaglobulinemia: from X-linked to Autosomal Forms of Disease. Clin Rev Allergy Immunol 63:22-35 (2022) doi:10.1007/s12016-021-08870-5
Duriez B et al. An exon-skipping mutation in the btk gene of a patient with X-linked agammaglobulinemia and isolated growth hormone deficiency. FEBS Lett 346:165-70 (1994) PMID:8013627
